Pathway figure: Targeting the Cuneiform Nucleus in Parkinson’s Disease: Option to Improve Locomotor Activity
Paper: Targeting the Cuneiform Nucleus in Parkinson’s Disease: Option to Improve Locomotor Activity. Wei Cui, et al. Neurosci Bull. 2022 Aug;38(8):976-978. PMC9352819, F1

Caption: Optogenetic activation of CnF Vglut2-positive neurons evokes locomotion in PD mice. The mesencephalic locomotor region (MLR) comprises the pedunculopontine nucleus (PPN), the cuneiform nuclei (CnF) and the adjacent mesencephalic reticular formation (mRT). Optogenetic activation of Vglut2-positive CnF neurons increases locomotion, controls speed, and evokes limb movements in PD mice after injections of 6-hydroxydopamine (6-OHDA) into the striatum (STR). Most glutamatergic CnF neurons receive inputs from the inferior colliculus (IC), superior colliculus (SC), and the periaqueductal gray (PAG) and project to the ventrocaudal medulla, which forms a descending pathway to spinal locomotor networks. The possible related neuronal circuits involved in the locomotor control by glutamatergic CnF neurons in PD animals needs further elucidation.
